Organism: Homo sapiens
Source: UniProt tissue, tissue

Members (6):
1. ACE2, CIMIP1, CYP3A4, FABP6, NLRP1, TMPRSS2

Category: Gallbladder